Curated chemical-gene interactions, Comparative Toxicogenomics Database
Organism: Danio rerio

The compound results in increased expression of mRNA:
- aldocb, b3gnt5a, cdkal1, cs, cyc1, ddx20, dmrt3a, dnaaf10, dpf2, gins1, hspa8, igf1, mab21l2, mtrex, nfkb2, pzp, siah2l, socs1a, sox1b, u2af2a, ube2ib, znf319b (PMID 22169935)

The compound results in decreased expression of mRNA:
- clcn3, cyp19a1a, ek1, ell2, foxa2, kifbp, l1cama, prkg1a, psip1a, rpl37, slc6a19b, tnrc6c1 (PMID 22169935)

Compound: Dimethylformamide (MeSH D004126)
